ZNF574 (zinc finger protein 574)
Signalling relations curated in SPIKE. Organism: Homo sapiens.

- Upstream: ATM regulates (effect not stated) ZNF574 by phosphorylation [Matsuoka 2007, PMID 17525332]